Schematic summary of the synergistic anticancer effect mechanism of fermented noni extract combined with 5-fluorouracil, doxorubicin, or vincristine via the intrinsic apoptotic pathway
Synergistic Anticancer Effects of Fermented Noni Extract Combined with 5-Fluorouracil, Doxorubicin, and Vincristine on A549, MCF-7, and SH-SY5Y Cell Models. June-Seok Lim, et al. Curr Issues Mol Biol. 2025 Dec;47(12). PMC12731836, F6

Schematic summary of the synergistic anticancer effect mechanism of fermented noni extract combined with 5-fluorouracil, doxorubicin, or vincristine via the intrinsic apoptotic pathway. The combination treatment enhances p53-mediated BAX activation, inhibits BCL-2, and promotes caspase-9 and caspase-3 cleavage, ultimately inducing apoptosis in A549, MCF-7, and SH-SY5Y cells
